Transcription factor: PML (PML nuclear body scaffold)
Species: Homo sapiens
Database: TRRUST v2
Content: regulatory links found by sentence-based text mining and checked by hand

Activated targets (10):
- BAX (BCL2 associated X, apoptosis regulator): PMID 16007146
- CASP3 (caspase 3): PMID 16253165
- CDKN1A (cyclin dependent kinase inhibitor 1A): PMID 10356361, 16007146
- EP300 (EP300 lysine acetyltransferase): PMID 18809579
- FLT3 (fms related receptor tyrosine kinase 3): PMID 17124055
- GRIP1 (glutamate receptor interacting protein 1): PMID 23542129
- HIPK2 (homeodomain interacting protein kinase 2): PMID 18809579
- IFNB1 (interferon beta 1): PMID 11042692
- PML (PML nuclear body scaffold): PMID 15529177
- TNFSF10 (TNF superfamily member 10): PMID 15459016

Repressed targets (6):
- EAF2 (ELL associated factor 2): PMID 18089734
- UBA7 (ubiquitin like modifier activating enzyme 7): PMID 11891284
- EGFR (epidermal growth factor receptor): PMID 12673202, 9819401
- NR4A1 (nuclear receptor subfamily 4 group A member 1): PMID 12032831
- TNFAIP3 (TNF alpha induced protein 3): PMID 12080044
- CCND1 (cyclin D1): PMID 15529177

Targets, direction not stated (3):
- CCNT1 (cyclin T1): PMID 12727882
- HCK (HCK proto-oncogene, Src family tyrosine kinase): PMID 21993313
- TP53 (tumor protein p53): PMID 12837275
